MNXR200628: beta-N-acetylglucosaminylglycopeptide beta-1,4-galactosyltransferase

Reaction: UDP + beta-D-Gal-(1->4)-alpha-D-GlcNAc-(1->2)-[alpha-D,D-Hep-(1->3)]3-alpha-D-Glu-(1->3)-[alpha-D-Glu-(1->6)]3-alpha-D,D-Hep-(1->3)-beta-L-Fuc-(1->3)-alpha-D-GlcNAc-diphospho-ditrans,octacis-undecaprenol + H(+) = UDP-alpha-D-galactose + alpha-D-GlcNAc-(1->2)-[alpha-D,D-Hep-(1->3)]3-alpha-D-Glu-(1->3)-[alpha-D-Glu-(1->6)]3-alpha-D,D-Hep-(1->3)-beta-L-Fuc-(1->3)-alpha-D-GlcNAc-diphospho-ditrans,octacis-undecaprenol
Mass and charge balanced.
Compounds:
- UDP (MNXM1102128; chebi:58223), C9H11N2O12P2, charge -3, SMILES O=C1C=CN([C@@H]2O[C@H](COP(=O)([O-])OP(=O)([O-])[O-])[C@@H](O)[C@H]2O)C(=O)N1
- beta-D-Gal-(1->4)-alpha-D-GlcNAc-(1->2)-[alpha-D,D-Hep-(1->3)]3-alpha-D-Glu-(1->3)-[alpha-D-Glu-(1->6)]3-alpha-D,D-Hep-(1->3)-beta-L-Fuc-(1->3)-alpha-D-GlcNAc-diphospho-ditrans,octacis-undecaprenol (MNXM1560187; metacycM:CPD2DNV-33), C135H224N2O70P2, charge -2, SMILES CC(=O)N[C@H]1[C@@H](O[C@@H]2[C@@H](O[C@@H]3[C@H](O)[C@@H](O[C@@H]4[C@H](O)[C@@H](O[C@@H]5[C@@H](O)[C@@H](O[C@@H]6[C@@H](O)[C@@H](OC[C@H]7O[C@H](OC[C@H]8O[C@H](O[C@H](CO)[C@H]9O[C@H](O[C@H]%10[C@H](O)[C@@H](O[C@H]%11[C@H](O)[C@@H](CO)O[C@H](OP(=O)([O-])OP(=O)([O-])OC/C=C(/C)CC/C=C(/C)CC/C=C(/C)CC/C=C(/C)CC/C=C(/C)CC/C=C(/C)CC/C=C(/C)CC/C=C(/C)CC/C=C(\C)CC/C=C(\C)CCC=C(C)C)[C@@H]%11NC(C)=O)O[C@@H](C)[C@H]%10O)[C@@H](O)[C@@H](O)[C@@H]9O)[C@H](O)[C@@H](O)[C@@H]8O)[C@H](O)[C@@H](O)[C@@H]7O)O[C@H](CO)[C@H]6O)O[C@H](CO)[C@H]5O)O[C@H]([C@H](O)CO)[C@H]4O)O[C@H]([C@H](O)CO)[C@H]3O)O[C@H]([C@H](O)CO)[C@@H](O)[C@@H]2O)O[C@H](CO)[C@@H](O[C@@H]2O[C@H](CO)[C@H](O)[C@H](O)[C@H]2O)[C@@H]1O
- H(+) (MNXM1; mnx:PROTON), H, charge 1, SMILES [H+]
- UDP-alpha-D-galactose (MNXM1104754; chebi:66914), C15H22N2O17P2, charge -2, SMILES O=C1C=CN([C@@H]2O[C@H](COP(=O)([O-])OP(=O)([O-])O[C@H]3O[C@H](CO)[C@H](O)[C@H](O)[C@H]3O)[C@@H](O)[C@H]2O)C(=O)N1
- alpha-D-GlcNAc-(1->2)-[alpha-D,D-Hep-(1->3)]3-alpha-D-Glu-(1->3)-[alpha-D-Glu-(1->6)]3-alpha-D,D-Hep-(1->3)-beta-L-Fuc-(1->3)-alpha-D-GlcNAc-diphospho-ditrans,octacis-undecaprenol (MNXM1560186; metacycM:CPD2DNV-32), C129H214N2O65P2, charge -2, SMILES CC(=O)N[C@H]1[C@@H](O[C@@H]2[C@@H](O[C@@H]3[C@H](O)[C@@H](O[C@@H]4[C@H](O)[C@@H](O[C@@H]5[C@@H](O)[C@@H](O[C@@H]6[C@@H](O)[C@@H](OC[C@H]7O[C@H](OC[C@H]8O[C@H](O[C@H](CO)[C@H]9O[C@H](O[C@H]%10[C@H](O)[C@@H](O[C@H]%11[C@H](O)[C@@H](CO)O[C@H](OP(=O)([O-])OP(=O)([O-])OC/C=C(/C)CC/C=C(/C)CC/C=C(/C)CC/C=C(/C)CC/C=C(/C)CC/C=C(/C)CC/C=C(/C)CC/C=C(/C)CC/C=C(\C)CC/C=C(\C)CCC=C(C)C)[C@@H]%11NC(C)=O)O[C@@H](C)[C@H]%10O)[C@@H](O)[C@@H](O)[C@@H]9O)[C@H](O)[C@@H](O)[C@@H]8O)[C@H](O)[C@@H](O)[C@@H]7O)O[C@H](CO)[C@H]6O)O[C@H](CO)[C@H]5O)O[C@H]([C@H](O)CO)[C@H]4O)O[C@H]([C@H](O)CO)[C@H]3O)O[C@H]([C@H](O)CO)[C@@H](O)[C@@H]2O)O[C@H](CO)[C@@H](O)[C@@H]1O
EC numbers: 2.4.1.38 (beta-N-acetylglucosaminylglycopeptide beta-1,4-galactosyltransferase)

The same reaction in each source database:
- MetaCyc RXN2DNV-27: UDP-alpha-D-galactose + alpha-D-GlcNAc-(1->2)-[alpha-D,D-Hep-(1->3)]3-alpha-D-Glu-(1->3)-[alpha-D-Glu-(1->6)]3-alpha-D,D-Hep-(1->3)-beta-L-Fuc-(1->3)-alpha-D-GlcNAc-diphospho-ditrans,octacis-undecaprenol => beta-D-Gal-(1->4)-alpha-D-GlcNAc-(1->2)-[alpha-D,D-Hep-(1->3)]3-alpha-D-Glu-(1->3)-[alpha-D-Glu-(1->6)]3-alpha-D,D-Hep-(1->3)-beta-L-Fuc-(1->3)-alpha-D-GlcNAc-diphospho-ditrans,octacis-undecaprenol + H+ + UDP
